# HMGCS1
Organism: Homo sapiens
Identifier: Q01581
Protein name: Hydroxymethylglutaryl-CoA synthase, cytoplasmic

Regulation collected from pathway and interaction resources:
- Signalling regulators without a cited paper, each acts on HMGCS1: CDK1 [HPRD, PhosphoSite, iPTMnet, phosphoELM]
- Signalling regulators without a cited paper, each activates HMGCS1: FOXA2, HNF4A, SREBF1, SREBF2 [Wang]
- SREBF2 (Sterol regulatory element-binding protein 2) induces transcription of HMGCS1 [ENCODE-proximal, ExTRI, NTNU.Curated, TFactS; PMID 12177166, 23709690]
- CREBBP (Histone lysine acetyltransferase CREBBP) induces transcription of HMGCS1 [TFactS; PMID 9651391]
- HDAC1 (Histone deacetylase 1) represses transcription of HMGCS1 [TRRUST; PMID 12626711]
- SREBF1 (Sterol regulatory element-binding protein 1) induces transcription of HMGCS1 [ENCODE-proximal, ReMap, TFactS, DoRothEA confidence A; PMID 9651391]
- Transcription factors without a cited paper, each regulates transcription of HMGCS1: PPARA [KEGG, RegNetwork, TRED, DoRothEA confidence A]
- Phosphorylation at Ser495 by CDK1 [HPRD, PhosphoSite, phosphoELM]

Intercellular roles and location: intracellular, receptor